3,4-Methylenedioxyamphetamine
organism not stated, Comparative Toxicogenomics Database, MeSH D015104

Interactions in context:
- 3,4-Methylenedioxyamphetamine binds to and results in increased activity of HTR2B protein (PMID 19092640)
